# GcvT
Organism: Homo sapiens
Source: UniProt family, family

Members (5):
1. AMT, DMGDH, IBA57, PDPR, SARDH